RAD26 (SGD:S000003796)
GO-CAM causal activity model. Organism: Saccharomyces cerevisiae S288C.

Annotated activities:
- RAD26 has ATP-dependent activity, acting on DNA [PMID 8702468]
- RAD26 acts in regulation of transcription by RNA polymerase II (input RPB2) [PMID 23991048]
- RAD26 acts in nucleotide-excision repair [PMID 17023424]
- RAD26 acts in regulation of transcription by RNA polymerase II (part of DNA damage response) [PMID 23991048]
- RAD26 acts in transcription-coupled nucleotide-excision repair [PMID 17023424]
Other statements:
- RAD26 (located in cytoplasm) [PMID 14562095]
- RAD26 (located in nucleus) [PMID 14562095]